Organism: Rhodobacterales
Source: RegPrecise 3
Regulator type: RNA regulatory element
Genomes: Silicibacter TM1040 (1 genes); Sulfitobacter sp. EE-36 (1 genes); Roseovarius nubinhibens ISM (1 genes); Silicibacter pomeroyi DSS-3 (1 genes); Oceanicola batsensis HTCC2597 (1 genes); Rhodobacter sphaeroides 2.4.1 (1 genes); Jannaschia sp. CCS1 (1 genes); Loktanella vestfoldensis SKA53 (1 genes); Oceanicola granulosus HTCC2516 (1 genes); Roseobacter sp. MED193 (1 genes); Roseovarius sp. 217 (1 genes); Rhodobacterales bacterium HTCC2654 (1 genes); Paracoccus denitrificans PD1222 (1 genes)

Regulated gene orthologs, most conserved first:
- metK (S-adenosylmethionine synthetase (EC 2.5.1.6)): 13 of 13 genomes (TM1040_0193, EE36_03448, ISM_00720, SPOA0011, OB2597_14801, RSP_3595, Jann_0706, SKA53_01171, OG2516_13511, MED193_17904, ROS217_17232, RB2654_18193, Pden_1873)

Regulog: SAM-SAH - Rhodobacterales
Biological process: Methionine metabolism
Effector: S-adenosylmethionine; S-adenosylhomocysteine
Regulator family: RF01727
